Text mining of the figure suggests these Homo sapiens genes: NR4A1, RPE65, UVRAG, TP63, CKAP4, DICER1, TARBP2, TARBP2P1, NCOA6, PIK3CA, PIK3CB, PIK3CD, PIK3CG, PIK3R3, PIK3R4, PIK3R5, PIK3R6, PIK3R1, PIK3R2, ARHGEF7, CBFA2T2, PPP1R13B, PPP1R12C, RPS6KB1, RPS6KB2, AKT1, AKT2, AKT3, MTOR, RPTOR, ITK, SLC22A3, EIF4EBP1

Caption: Mechanism diagram of Let-7i regulating EMT. Nur77 binds to p63 under hypoxic conditions, inhibits the maturation of Let-7i-5p, prevents the degradation of PI3K mRNA, activates the Akt signaling pathway, and regulates downstream mTORC1, p70S6K, and 4E-BP1/2, thereby inducing the EMT process.
Paper: Dual mechanism of Let-7i in tumor progression. Jiapei Zhou, et al. Front Oncol. 2023;13(4):1253191. PMC10565035, F2
Pathway figure: Mechanism diagram of Let-7i regulating EMT
